Possible Homo sapiens genes, matched automatically to the figure's text: EIF2A, MICE, SEC63

Caption: UPR pathway in parasites. (A) Plasmodium spp. (red) with the PERK homolog; apoptozole was lethal to the chloroquine-sensitive and chloroquine-resistant P. falciparum parasite strains by inhibiting GRP78 function in vitro, and DHA treatment could induce the death of P. falciparum through the PERK-eIF2α pathway; (B) Tunicamycin treatment induced the death of L. major (blue) with an increased level of Bip, and DTT treatment upregulated the phosphorylation of eIF2α in L. donovani; (C) DTT treatment induced programmed cell death. SEC63 silencing activated PK3, which further induced programmed cell death by phosphorylating TRF4 and inducing the SLS pathway in T. brucei (pink); (D) Tunicamycin treatment increased the level of Bip mRNA, while DTT treatment decreased the level of Bip in T. Cruzi (yellow); (E) GSK2606414 inhibited the lytic cycle of tachyzoites, including attachment/invasion, replication, egress, and prolonged the survival time of infected mice. DTT treatment mediated the apoptosis or autophagy of T. gondii (orange) by increasing the phosphorylation of TgIF2α; (F) DTT treatment, long-term serum starvation, long-term heat shock and oxidative stress induced the phosphorylation of eIF2α, and the ortholog of IRE1 in E. histolytica (EhIre1) (gray) was identified; (G) Bortezomib treatment induced the death of E. granulosus (purple) with an increase of EgGRP78 and EgIRE2/EgXBP1 mRNA. Arsenic trioxide treatment induced the death of E. granulosus (purple) with upregulation of the expression of GRP78, caspase-3, and caspase-12 in protoscoleces. PERK, protein kinase RNA-like ER kinase; IRE1, inositol-requiring kinase/endoribonuclease 1; XBP1, X box-binding protein 1; Bip, immunoglobulin heavy chain binding protein; eIF2α, α-subunit of eukaryotic translational initiation factor 2; TRF4, TBP-related factor 4; SLS pathway, spliced leader RNA silencing pathway; DTT, dithiothreitol; DHA, dihydroartemisinin.
Paper: Endoplasmic Reticulum Stress, a Target for Drug Design and Drug Resistance in Parasitosis. Mei Peng, et al. Front Microbiol. 2021;12:670874. PMC8200641, F4
Pathway figure: Endoplasmic Reticulum Stress, a Target for Drug Design and Drug Resistance in Parasitosis
